Regulon: Cagg_3094 regulon
Organism: Roseiflexus castenholzii DSM 13941
Source: RegPrecise 3
Regulator type: Transcription factor
Size: 5 genes in 1 operons
Method: comparative genomics reconstruction; positions are relative to the first gene's start codon
Biological process: Creatinine utilization
Regulator family: GntR/Others
Regulator locus tag: Rcas_3496
Regulog: Cagg_3094 - Chloroflexia

Regulated operons:
Operon Cagg_3094-COG1804-mvaB-hyuA-hyuB
  Sites: ATATTGTATACAATCT at -114 (score 5.7); AAATTGTATACAACAA at 12 (score 5.6)
  Cagg_3094 (Rcas_3496): Transcriptional regulator, GntR family
  COG1804 (Rcas_3495): Predicted acyl-CoA transferases/carnitine dehydratase
  mvaB (Rcas_3494): Hydroxymethylglutaryl-CoA lyase (EC 4.1.3.4)
  hyuA (Rcas_3493): N-methylhydantoinase A (EC 3.5.2.14)
  hyuB (Rcas_3492): N-methylhydantoinase B (EC 3.5.2.14)
